Pathway: LPS core biosynthesis
Organism: Rhodopseudomonas palustris (strain ATCC BAA-98 / CGA009)

Class: Bacterial outer membrane biogenesis

Member: D-glycero-beta-D-manno-heptose-1,7-bisphosphate 7-phosphatase, gene gmhB (RPA3988), UniProt Q6N2R1, EC 3.1.3.82
  D-glycero-beta-D-manno-heptose 1,7-bisphosphate + H2O = D-glycero-beta-D-manno-heptose 1-phosphate + phosphate [RHEA:28518] PMID:25848029
  Cofactors: Mg(2+)
  Location: Cytoplasm
  Function: Converts the D-glycero-beta-D-manno-heptose 1,7-bisphosphate (beta-HBP) intermediate into D-glycero-beta-D-manno-heptose 1-phosphate by removing the phosphate group at the C-7 position. Also catalyzes the dephosphorylation of D-glycero-alpha-D-manno-heptose 1,7-bisphosphate in vitro.
  Evidence for the pathway: by similarity
